Relations of Homo sapiens DHRSX-IT1 in Comparative Toxicogenomics Database, through Pathway Commons

DHRSX-IT1 is affected by aristolochic acid A [PMID 33212167].